MNXR199006: D-alanine--poly(phosphoribitol) ligase

Reaction: D-alanine + G13185 + ATP = diphosphate + G13186 + AMP
Not balanced or not checked.
Compounds:
- D-alanine (MNXM1105731; chebi:57416), C3H7NO2, charge 0, SMILES C[C@@H]([NH3+])C(=O)[O-]
- G13185 (MNXM1566036; keggG:G13185)
- ATP (MNXM3; chebi:30616), C10H12N5O13P3, charge -4, SMILES NC1=NC=NC2=C1N=CN2[C@@H]1O[C@H](COP(=O)([O-])OP(=O)([O-])OP(=O)([O-])[O-])[C@@H](O)[C@H]1O
- diphosphate (MNXM11; chebi:33019), HO7P2, charge -3, SMILES [H]OP(=O)([O-])OP(=O)([O-])[O-]
- G13186 (MNXM1566037; keggG:G13186)
- AMP (MNXM728294; chebi:456215), C10H12N5O7P, charge -2, SMILES NC1=NC=NC2=C1N=CN2[C@@H]1O[C@H](COP(=O)([O-])[O-])[C@@H](O)[C@H]1O
EC numbers: 6.1.1.13 (D-alanine--poly(phosphoribitol) ligase)

The same reaction in each source database:
- KEGG R12812: ATP + D-Alanine + G13185 <=> AMP + Diphosphate + G13186
